Pathway figure: Interface between the HER2 signaling network and apoptotic control centers
Paper: Survival of HER2-Positive Breast Cancer Cells. Marc Y. Fink, et al. Genes Cancer. 2013 May;4(5-6):187-195. PMC3782004, Figure 1
Candidate Homo sapiens genes, from OCR of the figure and alias matching: BAD, PIK3CA, PIK3CG, RPS6KA4, RPS6KA5, PIK3R3, PIK3R6, RPS6KB1, AKT2, PIK3R4, RPS6KA6, PIK3CD, AKT1, PIK3CB, PIK3R5, FOXO1, RPS6KA3, AKT3, FOXO4, ERBB2, BCL2L11, RPS6KB2, FOXO3, MAPK3, FOXO6, RPS6KA2, MAPK1, RPS6KA1

Caption: Interface between the HER2 signaling network and apoptotic control centers. HER2 activates 2 major signaling pathways (ERK and AKT) that utilize transcriptional and posttranscriptional mechanisms to inhibit the mitochondrial pathway of apoptosis. The network dynamics are illustrated before the addition of lapatinib (A) and after the addition of the drug (B). These interactions are supported by the literature, but the true complexity of this interface is likely much greater.
